Reaction: S-adenosyl-L-methionine:methylarsonite As-methyltransferase
KEGG reaction R05756

Equation:
S-Adenosyl-L-methionine + Methanearsonous acid <=> S-Adenosyl-L-homocysteine + Cacodylate

Substrate-product pairs:
  S-Adenosyl-L-methionine / S-Adenosyl-L-homocysteine (RC00003)
  Methanearsonous acid / Cacodylate (RC02363)

Enzymes:
  arsenite methyltransferase (EC 2.1.1.137)

Cross-references:
  RHEA: 11687
